Reaction: H+ + NADPH + 3-O-Methyl-D-glucose <-> NADP+ + 3-O-Methyl-D-sorbitol (SABIO-RK)
MetaNetX Reaction: MNXR130087

Bos taurus: aldehyde reductase (EC 1.1.1.21).
  NADPH + H+ + 3-O-Methyl-D-glucose => 3-O-Methyl-D-sorbitol + NADP+; rate law Sequential ordered Bi Bi; recombinant; pH 6.2, 37 °C; kcat/Km(3-O-Methyl-D-glucose) 0.4 M^-1 s^-1, Vmax 3.833e-06 mol s^-1 g^-1, Kd(NADPH) 5.41e-06 ± 5e-07 M, kcat 0.06 s^-1, Km(NADPH) 8.2e-06 ± 1e-06 M, Km(3-O-Methyl-D-glucose) 0.15 M, concentration(NADPH) 0 to 5e-05 M